YNCL0037W (SGD:S000006656)
GO-CAM causal activity model. Organism: Saccharomyces cerevisiae S288C.

Annotated activities:
- YNCL0037W acts in translational elongation [PMID 9023104]
- YNCL0037W has triplet codon-amino acid adaptor activity [PMID 9023104]
Other statements:
- YNCL0037W (located in cytosol) [PMID 9023104]